Category: Frizzled;GPCR
Organism: Homo sapiens
Source: Almen2009, classes

Members (9):
FZD1, FZD10, FZD2, FZD3, FZD5, FZD7, FZD8, FZD9, SMO